Reaction: Phosphatidylethanolamine (dioctadec-11-enoyl, n-C18:1) + H2O = vaccenic acid + 1-Oleoylglycerophosphoethanolamine (Delta 9)
Mass and charge balanced.

The same reaction in each source database:
- BiGG: 1-Acyl-sn-glycero-3-phosphoethanolamine (n-C18:1) + H+ + Vaccenic acid = H2O H2O + Phosphatidylethanolamine (dioctadec-11-enoyl, n-C18:1)

Names: Phospholipase A2 phosphatidylethanolamine n C181 periplasm

Source identifiers: BiGG PLIPA2E181d11pp
MetaNetX MNXR162269
